Naglu mouse PMID:19386237
GO-CAM causal activity model. Organism: Mus musculus.

Activities:
1. activity of Naglu [mutant phenotype: PMID 19386237]
   occurs in: neuron [PMID 19386237]
   is causally upstream of or within gene expression [mutant phenotype: PMID 19386237]
2. activity of Naglu [mutant phenotype: PMID 19386237]
   is causally upstream of or within proteasome-mediated ubiquitin-dependent protein catabolic process [mutant phenotype: PMID 19386237]
Other statements:
- Naglu
- gene expression
- molecular_function
- neuron

Gene products: Naglu